Pathway: L-tryptophan degradation via kynurenine pathway
Organism: Bdellovibrio bacteriovorus (strain ATCC 15356 / DSM 50701 / NCIMB 9529 / HD100)

Class: Amino-acid degradation

Sub-pathway: L-kynurenine from L-tryptophan
Step 1 of 2: Tryptophan 2,3-dioxygenase, gene kynA (Bd1810), UniProt Q6MM37, EC 1.13.11.11
  L-tryptophan + O2 = N-formyl-L-kynurenine [RHEA:24536]
  Cofactors: heme
  Function: Heme-dependent dioxygenase that catalyzes the oxidative cleavage of the L-tryptophan (L-Trp) pyrrole ring and converts L-tryptophan to N-formyl-L-kynurenine. Catalyzes the oxidative cleavage of the indole moiety.
  Evidence for the pathway: by sequence model
